ditrans,polycis-Polyprenyl diphosphate
KEGG compound C05859
Also called: Dehydrodolichol diphosphate; Dehydrodolichyl diphosphate

## Properties
* Formula: C20H36O7P2(C5H8)n

## Reactions
* trans,trans-Farnesyl diphosphate + n Isopentenyl diphosphate <=> ditrans,polycis-Polyprenyl diphosphate + n Diphosphate (R05556, EC 2.5.1.87)

## Pathways
* Terpenoid backbone biosynthesis (map00900)
* Biosynthesis of terpenoids and steroids (map01062)
* Biosynthesis of secondary metabolites (map01110)

## Classification
* Lipids > PR  Prenol lipids > PR00 Other Prenol lipids

## Cross-references
* PubChem: 8152
